Caption: Diagram of trehalose pathway in Saccharomyces cerevisiae.
Paper: Characterization and Regulation of the Trehalose Synthesis Pathway and Its Importance in the Pathogenicity of Cryptococcus neoformans . Elizabeth Wills Petzold, et al. Infect Immun. 2006 Oct;74(10):5877-5887. PMC1594924, F1
Pathway figure: Diagram of trehalose pathway in Saccharomyces cerevisiae
